Type: synthetic organic

Targets:
1. kallikrein related peptidase 14 [KLK14] (inhibitor, inhibition; pIC50 5.5; human; PMID 25489658)
2. kallikrein related peptidase 5 [KLK5] (inhibitor, inhibition; pIC50 6.0; human; PMID 25489658)
3. kallikrein related peptidase 7 [KLK7] (inhibitor, inhibition, selective; pIC50 7.2; human; PMID 25489658)
4. ST14 transmembrane serine protease matriptase [ST14] (inhibitor, inhibition; pIC50 5.8; human; PMID 25489658)

Ligand: compound 4d [PMID: 25489658]